One subsystem of Published model iRS1597, a genome-scale metabolic model of Arabidopsis thaliana: 2 reactions and 4 genes.
The model file names no subsystems; reactions are grouped by the subsystem or pathway that their identifiers have in BiGG, VMH, KEGG or MetaCyc, so a group may be only a fragment of its pathway.

1. Succinate:(acceptor) oxidoreductase
   Fumarate + FADH2 ⇌ FAD + Succinate  (mitochondrion)

2. propanoyl-CoA:NADP+ 2-oxidoreductase;
   NADP+ + Propanoyl-CoA ⇌ NADPH + Propenoyl-CoA  (cytoplasm)
   Genes: AT1G74470 or AT1G75280 or CER10 or PRR2

Subsystem: Carbon fixation pathways in prokaryotes